Variant: SGSH deficiency
KEGG variant 6448v1, Homo sapiens
Type: Loss of function
Gene: SGSH  N-sulphoglucosamine sulphohydrolase isoform 1 precursor

[Variations]
- mutations; OmimVar: 605270

[Networks]
- Glycosaminoglycan degradation (nt06012)
- Lysosome (nt06551)

[Diseases]
- Mucopolysaccharidosis type III (H00130)

[References]
- Ribeiro EM et al. Cardiac disease as the presenting feature of mucopolysaccharidosis type IIIA: A case report. Mol Genet Metab Rep 1:422-424 (2014) PMID:27896117
